cables1 (ZFIN:ZDB-GENE-070912-509)
Organism: Danio rerio
Type: Gene Ontology causal activity model

Annotated activities:
- cables1 acts causally upstream of or within nervous system development [PMID 21268180]